Organism: Salmonella typhimurium LT2
Source: RegPrecise 3
Regulator type: RNA regulatory element
Size: 1 genes in 1 operons
Method: comparative genomics reconstruction; positions are relative to the first gene's start codon

Regulated operons:
Operon ribB
  Element: CGATCCAGTCGGGCA... at -107 (score 109.6)
  ribB (STM3195): 3,4-dihydroxy-2-butanone 4-phosphate synthase

Regulon: FMN regulon
Biological process: Riboflavin biosynthesis
Effector: Flavin mononucleotide
Regulator family: RF00050
Regulog: FMN - Enterobacteriales
